Relations of Homo sapiens UGT8 in Comparative Toxicogenomics Database, through Pathway Commons
This database curates links between chemicals and genes. Its gene-to-gene pairs are inferred by rule, often only because both genes are linked to the same chemical, so the cited papers may not show a direct effect.

UGT8 has its expression controlled by NOG [PMID 27188386]; TP53 [PMID 15016801].
UGT8 is affected by 5-fluorouracil; N(alpha)-methyl-L-tryptophan [PMID 31054353]; Vitamin E [PMID 19244175]; aflatoxin B1 [PMID 20106945]; all-trans-retinoic acid [PMID 21934132]; aristolochic acid A [PMID 33212167]; arsenite(3-) [PMID 23974009]; belinostat [PMID 26272509, 27188386]; benzo[a]pyrene [PMID 27901495]; butanal [PMID 26079696]; cadmium atom [PMID 31082426]; carmustine [PMID 15980968]; cisplatin [PMID 27392435]; cyclosporin A [PMID 20106945]; dorsomorphin [PMID 27188386]; entinostat [PMID 26272509, 27188386]; methylmercury chloride [PMID 23179753, 27188386, 28001369]; nickel atom [PMID 25583101]; panobinostat [PMID 26272509, 27188386]; paracetamol [PMID 26690555, 33387578]; potassium chromate [PMID 22714537]; sunitinib [PMID 31533062]; thimerosal [PMID 27188386]; trichostatin A [PMID 24935251, 26272509, 27188386]; valproic acid [PMID 19101580, 23179753, 23665938, 24383497, 24935251, 25979313 and 3 more].
UGT8 is affected by vorinostat [PMID 27188386]; zoledronic acid [PMID 24714768].